# Myofibrillar myopathy
Organism: Homo sapiens
Source: UniProt keyword, keyword

Members (14):
BAG3, CRYAB, DES, FLNC, HSPB8, KY, LDB3, MYL2, MYOT, PYROXD1, SELENON, SVIL, TTN, UNC45B